Reaction: H+ + NADPH + (-)-Fenchone <-> NADP+ + (+)-beta-Fenchol (SABIO-RK)

Cochlearia officinalis: With NAD(+) or NADP(+) as acceptor (EC 1.1.1), TR (A7DY56). Source: Substrate flexibility and reaction specificity of tropinone reductase-like short-chain dehydrogenases (PMID 24583623).
  NADPH + (-)-Fenchone + H+ => NADP+ + (+)-beta-Fenchol; recombinant; pH 5, 30 °C; Km((-)-Fenchone) 3.62e-05 ± 5.1e-06 M, concentration((-)-Fenchone) 1e-05 to 0.005 M, concentration(NADPH) 0.0002 M, kcat/Km((-)-Fenchone) 1930 M^-1 s^-1, kcat 0.07 ± 0.002 s^-1